Men1 (MGI:MGI:1316736)
Organism: Mus musculus
Type: Gene Ontology causal activity model

Annotated activities:
- Men1 has DNA binding [direct assay: PMID 14992727, PMID 24824656]
- Men1 has chromatin binding; input Cdkn2c [direct assay: PMID 15640349, PMID 16195383]
- Men1 has chromatin binding; input Hoxa9 [direct assay: PMID 16415155]
- Men1 has chromatin binding; input Cdkn1b [direct assay: PMID 15640349, PMID 16195383]
- Men1 has cysteine-type endopeptidase activator activity; causally upstream of or within cysteine-type endopeptidase activator activity involved in apoptotic process (input Casp8) [direct assay: PMID 14688275]
- Men1 acts causally upstream of or within negative regulation of cell population proliferation [direct assay, genetic interaction, mutant phenotype: PMID 11158604, PMID 12941803, PMID 14633735, PMID 15044367, PMID 15060136, PMID 15640349, PMID 16195383, PMID 16740708, PMID 17409423, PMID 17927973, PMID 17975067]
- Men1 acts causally upstream of or within positive regulation of apoptotic process [direct assay, genetic interaction: PMID 14688275]
- Men1 acts causally upstream of or within osteoblast fate commitment [genetic interaction: PMID 15150273]
- Men1 acts causally upstream of or within roof of mouth development (results in development of palatal shelf) [mutant phenotype: PMID 17927973]
- Men1 acts causally upstream of or within negative regulation of osteoblast differentiation [direct assay, genetic interaction, sequence orthology: GO_REF:0000008, PMID 15150273, PMID 15563473]
- Men1 acts causally upstream of or within embryo development (results in development of embryo) [mutant phenotype: PMID 11158604]
- Men1 acts causally upstream of or within negative regulation of organ growth [direct assay: PMID 17975067]
- Men1 acts causally upstream of or within positive regulation of gene expression [direct assay, mutant phenotype: PMID 14992727, PMID 24824656]
- Men1 acts causally upstream of or within positive regulation of cell division [mutant phenotype: PMID 16195383, PMID 16740708]
- Men1 acts causally upstream of or within regulation of gene expression [direct assay: PMID 24824656]
- Men1 acts causally upstream of or within osteoblast development [genetic interaction, sequence orthology: GO_REF:0000008, PMID 15150273, PMID 15563473]
- Men1 acts causally upstream of or within positive regulation of transcription by RNA polymerase II [genetic interaction, mutant phenotype: PMID 15150273, PMID 20956546]
- Men1 acts causally upstream of or within maternal process involved in female pregnancy [direct assay: PMID 17975067]
- Men1 acts causally upstream of or within ossification [mutant phenotype: PMID 17927973]
- Men1 acts causally upstream of or within positive regulation of transcription by RNA polymerase II (input Cdkn1b) [direct assay, genetic interaction: PMID 15640349, PMID 16195383]
- Men1 acts causally upstream of or within chromatin remodeling (occurs in myeloid cell) [genetic interaction: PMID 16415155]
- Men1 acts causally upstream of or within positive regulation of transcription by RNA polymerase II (input Cdkn2c) [direct assay, genetic interaction: PMID 15640349, PMID 16195383]
- Men1 acts causally upstream of or within positive regulation of DNA-templated transcription [direct assay: PMID 14992727]
- Men1 acts causally upstream of or within positive regulation of gene expression (occurs in myeloid cell; input Hoxa9) [mutant phenotype: PMID 16415155]
- Men1 acts causally upstream of or within positive regulation of osteoblast differentiation [genetic interaction: PMID 15150273]
- Men1 acts causally upstream of or within negative regulation of transcription by RNA polymerase II (occurs in fibroblast; input Igfbp2) [direct assay: PMID 15044367]
- Men1 acts causally upstream of or within positive regulation of cell differentiation (occurs in palatal shelf mesenchyme) [mutant phenotype: PMID 17927973]
- Men1 acts causally upstream of or within positive regulation of gene expression (input Cdkn2c) [mutant phenotype: PMID 16195383]
- Men1 acts causally upstream of or within regulation of G1/S transition of mitotic cell cycle (occurs in fibroblast) [mutant phenotype: PMID 16740708]
- Men1 acts causally upstream of or within positive regulation of gene expression (input Cdkn1b) [mutant phenotype: PMID 16195383]
- Men1 acts causally upstream of or within chromatin remodeling (occurs in fibroblast; input Igfbp2) [mutant phenotype: PMID 15044367]
- Men1 acts causally upstream of or within hemopoiesis [mutant phenotype: PMID 16415155]
- Men1 acts causally upstream of or within embryonic skeletal system morphogenesis [mutant phenotype: PMID 17927973]
- Men1 acts causally upstream of or within leukocyte homeostasis (occurs in blood; acts on population of leukocyte) [mutant phenotype: PMID 16415155]
- Men1 acts causally upstream of or within positive regulation of transcription by RNA polymerase II (input Hoxa9) [mutant phenotype: PMID 16415155]
- Men1 has protein binding; input Smad3 [physical interaction: PMID 15150273]
- Men1 has protein binding; input Kmt2a; occurs in fibroblast [physical interaction: PMID 16618927]
- Men1 has protein binding; input Runx2 [physical interaction: PMID 15150273]
- Men1 has protein binding; input Smad1 [physical interaction: PMID 15150273]
- Men1 has protein binding; input Smad5 [physical interaction: PMID 15150273]
- Men1 has sequence-specific DNA binding; input Gata3 [direct assay: PMID 20956546]
Other statements:
- Men1 (located in cytoplasm (part of spermatogonium; part of seminiferous tubule)) [direct assay: PMID 9824159]
- Men1 (located in nucleus (part of brain; part of CNS neuron (sensu Vertebrata))) [direct assay: PMID 9824159]
- Men1 (located in nucleus (part of islets of Langerhans)) [direct assay: PMID 12941803]
- Men1 (located in nucleus (part of islets of Langerhans)) [direct assay: PMID 17044021]
- Men1 (located in nucleus (part of islets of Langerhans; part of type B pancreatic cell)) [direct assay: PMID 16195383]
- Men1 (located in nucleus (part of pyramidal neuron; part of hippocampus)) [direct assay: PMID 9824159]
- Men1 (located in nucleus) [direct assay: PMID 15150273]
- Men1 (located in nucleus) [sequence orthology: GO_REF:0000008]
- Men1 (located in nucleus) [sequence orthology: PMID 17500065]
- Men1 (part of histone methyltransferase complex) [sequence orthology: PMID 14992727]
- Men1 (part of histone methyltransferase complex) [sequence orthology: PMID 17500065]